Curated chemical-gene interactions, Comparative Toxicogenomics Database
Organism: Homo sapiens

Interactions in context:
- [MPO protein co-treated with Hydrogen Peroxide co-treated with 5,5-dimethyl-1-pyrroline-1-oxide] results in increased metabolism of the compound (PMID 20199096)
- [[MPO protein co-treated with Hydrogen Peroxide co-treated with 5,5-dimethyl-1-pyrroline-1-oxide] results in increased metabolism of the compound] which results in increased expression of MPO protein modified form (PMID 20199096)

Effects on cell and tissue processes:
- the compound results in decreased respiratory electron transport chain, in Kidney Tubules, Proximal, Cells, Cultured, Mitochondria (PMID 25926417)

Compound: 3-toluidine (MeSH C029369)
